Reaction: dihydromonapterin-triphosphate (MNXM1371935) + 3 H2O (WATER) = 7,8-dihydromonapterin (MNXM1372631) + 3 H(+) (MNXM1) + 3 phosphate (MNXM9)
Mass and charge balanced.

The same reaction in each source database:
- ModelSEED: 3 H2O + dihydromonapterin-triphosphate = 3 Phosphate + 2 H+ + 7,8-dihydromonapterin

Names: RXN0-6368.c

Source identifiers: ModelSEED rxn26380
MetaNetX MNXR197215
